Reaction: NADP+ + 3alpha-Hydroxy-5beta-pregnane-20-one <-> H+ + NADPH + 5beta-Pregnane-3,20-dione (SABIO-RK)

Homo sapiens: 20alpha-hydroxysteroid dehydrogenase (EC 1.1.1.149), AKR1C1 (Q04828). Source: Factorizing the role of a critical leucine residue in the binding of substrate to human 20alpha-hydroxysteroid dehydrogenase (AKR1C1): molecular modeling and kinetic studies of the Leu308Val mutant enzyme (PMID 20656485).
  3alpha-Hydroxy-5beta-pregnane-20-one + NADP+ => H+ + NADPH + 5beta-Pregnane-3,20-dione
  values for mutant L308V, pH 7.4, 25.0 °C: Km(3alpha-Hydroxy-5beta-pregnane-20-one) 6.2e-06 M, kcat/Km(3alpha-Hydroxy-5beta-pregnane-20-one) 2.667e+04 M^-1 s^-1
Homo sapiens: 3alpha-hydroxysteroid dehydrogenase (A-specific) (EC 1.1.1.213), AKR1C2 (P52895). Source: Structural and functional comparison of two human liver dihydrodiol dehydrogenases associated with 3 alpha-hydroxysteroid dehydrogenase activity (PMID 1554355).
  NADP+ + 3alpha-Hydroxy-5beta-pregnane-20-one => 5beta-Pregnane-3,20-dione + NADPH + H+; tissue liver; rate law Michaelis-Menten; pH 7.4, 25 °C; concentration(3alpha-Hydroxy-5beta-pregnane-20-one) 5e-06 M, kcat 0.001333 s^-1, concentration(NADP+) 0.00025 M
Homo sapiens: 3alpha-hydroxysteroid 3-dehydrogenase (EC 1.1.1.357).
  NADP+ + 3alpha-Hydroxy-5beta-pregnane-20-one => H+ + NADPH + 5beta-Pregnane-3,20-dione; recombinant; pH 7, 25 °C; kcat 0.0045 s^-1, kcat/Km(3alpha-Hydroxy-5beta-pregnane-20-one) 1667 M^-1 s^-1, Km(3alpha-Hydroxy-5beta-pregnane-20-one) 2.8e-06 M, concentration(NADP+) 0.00025 M
Homo sapiens: 3alpha-hydroxysteroid 3-dehydrogenase (EC 1.1.1.357), AKR1C4 (P17516). Source: Selective and potent inhibitors of human 20alpha-hydroxysteroid dehydrogenase (AKR1C1) that metabolizes neurosteroids derived from progesterone (PMID 12604236).
  3alpha-Hydroxy-5beta-pregnane-20-one + NADP+ => 5beta-Pregnane-3,20-dione + H+ + NADPH; recombinant; pH 7, 25 °C; kcat/Km(3alpha-Hydroxy-5beta-pregnane-20-one) 6.667e+04 M^-1 s^-1, kcat 0.02667 s^-1, concentration(NADP+) 0.00025 M, Km(3alpha-Hydroxy-5beta-pregnane-20-one) 4e-07 M
Homo sapiens: 3alpha-hydroxysteroid 3-dehydrogenase (EC 1.1.1.357), AKR1C3 (P42330). Source: Selective and potent inhibitors of human 20alpha-hydroxysteroid dehydrogenase (AKR1C1) that metabolizes neurosteroids derived from progesterone (PMID 12604236).
  NADP+ + 3alpha-Hydroxy-5beta-pregnane-20-one => 5beta-Pregnane-3,20-dione + H+ + NADPH; recombinant; pH 7, 25 °C; concentration(NADP+) 0.00025 M, concentration(3alpha-Hydroxy-5beta-pregnane-20-one) 1e-05 M, kcat 0.001 s^-1
Homo sapiens: 3alpha-hydroxysteroid 3-dehydrogenase (EC 1.1.1.357), AKR1C1 (Q04828). Source: Selective and potent inhibitors of human 20alpha-hydroxysteroid dehydrogenase (AKR1C1) that metabolizes neurosteroids derived from progesterone (PMID 12604236).
  3alpha-Hydroxy-5beta-pregnane-20-one + NADP+ => 5beta-Pregnane-3,20-dione + H+ + NADPH; recombinant; pH 7, 25 °C; concentration(NADP+) 0.00025 M, Km(3alpha-Hydroxy-5beta-pregnane-20-one) 4.5e-06 M, kcat/Km(3alpha-Hydroxy-5beta-pregnane-20-one) 1333 M^-1 s^-1, kcat 0.006 s^-1
Homo sapiens: 3alpha-hydroxysteroid dehydrogenase (B-specific) (EC 1.1.1.50), AKR1C4 (P17516). Source: Structural and functional comparison of two human liver dihydrodiol dehydrogenases associated with 3 alpha-hydroxysteroid dehydrogenase activity (PMID 1554355).
  NADP+ + 3alpha-Hydroxy-5beta-pregnane-20-one => NADPH + 5beta-Pregnane-3,20-dione + H+; tissue liver; rate law Michaelis-Menten; pH 7.4, 25 °C; kcat 0.03333 s^-1, concentration(NADP+) 0.00025 M, Km(3alpha-Hydroxy-5beta-pregnane-20-one) 1.6e-06 M
Mesocricetus auratus: 3alpha-hydroxysteroid dehydrogenase (A-specific) (EC 1.1.1.213). Source: Demonstration of 3 alpha(17 beta)-hydroxysteroid dehydrogenase distinct from 3 alpha-hydroxysteroid dehydrogenase in hamster liver (PMID 2317205).
  NADP+ + 3alpha-Hydroxy-5beta-pregnane-20-one => NADPH + 5beta-Pregnane-3,20-dione + H+; tissue liver; rate law Michaelis-Menten; pH 7.5, 25 °C; concentration(3alpha-Hydroxy-5beta-pregnane-20-one) 7.8e-07 to 7.8e-06 M, concentration(NADP+) 0.0005 M, Km(3alpha-Hydroxy-5beta-pregnane-20-one) 3.9e-06 M, kcat/Km(3alpha-Hydroxy-5beta-pregnane-20-one) 1.967e+05 M^-1 s^-1, kcat 0.7667 s^-1
  5beta-Pregnane-3,20-dione + NADPH + H+ => NADP+ + 3alpha-Hydroxy-5beta-pregnane-20-one; tissue liver; rate law Michaelis-Menten; pH 7.5, 25 °C; concentration(5beta-Pregnane-3,20-dione) 2e-07 to 1.6e-06 M, Km(5beta-Pregnane-3,20-dione) 8e-07 M, kcat 0.4167 s^-1, kcat/Km(5beta-Pregnane-3,20-dione) 5.167e+05 M^-1 s^-1, concentration(NADPH) 0.0001 M
Mus musculus: 3(or 17)alpha-hydroxysteroid dehydrogenase (EC 1.1.1.209), Akr1c21 (Q91WR5). Source: Characterization of two isoforms of mouse 3(17)alpha-hydroxysteroid dehydrogenases of the aldo-keto reductase family (PMID 15577209).
  5beta-Pregnane-3,20-dione + NADPH + H+ => NADP+ + 3alpha-Hydroxy-5beta-pregnane-20-one; tissue kidney; rate law Michaelis-Menten; recombinant; pH 7, 25 °C; kcat 0.3167 s^-1, concentration(NADPH) 0.0001 M, Km(5beta-Pregnane-3,20-dione) 5e-07 M, kcat/Km(5beta-Pregnane-3,20-dione) 6.333e+05 M^-1 s^-1
  NADPH + H+ + 5beta-Pregnane-3,20-dione => NADP+ + 3alpha-Hydroxy-5beta-pregnane-20-one; tissue kidney; rate law Michaelis-Menten; recombinant; pH 7, 25 °C; concentration(NADPH) 0.0001 M, Km(5beta-Pregnane-3,20-dione) 6e-07 M, kcat/Km(5beta-Pregnane-3,20-dione) 6.667e+05 M^-1 s^-1, kcat 0.4 s^-1
  NADP+ + 3alpha-Hydroxy-5beta-pregnane-20-one => H+ + 5beta-Pregnane-3,20-dione + NADPH; tissue kidney; rate law Michaelis-Menten; recombinant; pH 7, 25 °C; Km(3alpha-Hydroxy-5beta-pregnane-20-one) 4e-07 M, kcat 0.125 s^-1, concentration(NADP+) 0.00025 M, kcat/Km(3alpha-Hydroxy-5beta-pregnane-20-one) 3.167e+05 M^-1 s^-1
  3alpha-Hydroxy-5beta-pregnane-20-one + NADP+ => NADPH + 5beta-Pregnane-3,20-dione + H+; tissue kidney; rate law Michaelis-Menten; recombinant; pH 7, 25 °C; kcat 0.2 s^-1, kcat/Km(3alpha-Hydroxy-5beta-pregnane-20-one) 2.833e+05 M^-1 s^-1, Km(3alpha-Hydroxy-5beta-pregnane-20-one) 7e-07 M, concentration(NADP+) 0.00025 M
Mus musculus: 3alpha-hydroxysteroid dehydrogenase (B-specific) (EC 1.1.1.50). Source: Purification and characterization of NADP+-dependent 3 alpha-hydroxysteroid dehydrogenase from mouse liver cytosol (PMID 3170514).
  3alpha-Hydroxy-5beta-pregnane-20-one + NADP+ => NADPH + 5beta-Pregnane-3,20-dione + H+; tissue liver; rate law Michaelis-Menten; pH 9.5, 25 °C; concentration(NADP+) 0.00025 M, Vmax 9.733e-05 mol s^-1 g^-1, Vmax/Km(3alpha-Hydroxy-5beta-pregnane-20-one) 12.32 katal M^-1 g^-1, Km(3alpha-Hydroxy-5beta-pregnane-20-one) 7.9e-06 M
  NADPH + 5beta-Pregnane-3,20-dione + H+ => NADP+ + 3alpha-Hydroxy-5beta-pregnane-20-one; tissue liver; rate law Michaelis-Menten; pH 7, 25 °C; Km(5beta-Pregnane-3,20-dione) 3.8e-07 M, Vmax/Km(5beta-Pregnane-3,20-dione) 54.83 katal M^-1 g^-1, concentration(NADPH) 7.5e-05 M, Vmax 2.083e-05 mol s^-1 g^-1